hypothetical protein (PA2326)

Organism: Pseudomonas aeruginosa PAO1
Location: Cytoplasmic
General function: oxidation-reduction process
Specific function: oxidoreductase activity, acting on paired donors, with incorporation or reduction of molecular oxygen, monooxygenase activity

Gene Ontology:
Function: oxidoreductase activity, acting on paired donors, with incorporation or reduction of molecular oxygen; monooxygenase activity
Process: oxidation-reduction process